Ligand: BI-167107
Type: synthetic organic

Targets:
1. β1-adrenoceptor [ADRB1] (agonist, partial agonist; pEC50 9.0; human; PMID 19875286)
2. β2-adrenoceptor [ADRB2] (agonist, partial agonist; pEC50 10.0; human; PMID 19875286)